 Vitamin B12 outer membrane transporter

Organism: Escherichia coli O157:H7

Subunits
Vitamin B12 transporter BtuB (btuB, UniProt Q8X714). Involved in receptor activity. Involved in the active translocation of vitamin B12 (cyanocobalamin) across the outer membrane to the periplasmic space. It derives its energy for transport by interacting with the trans-periplasmic membrane protein tonB.
Protein tonB (tonB, UniProt P02929). Involved in iron ion transmembrane transporter activity. Interacts with outer membrane receptor proteins that carry out high-affinity binding and energy dependent uptake into the periplasmic space of specific substrates such as cobalamin, and various iron compounds (such as iron dicitrate, enterochelin, aerobactin, etc.). In the absence of tonB these receptors bind their substrates but do not carry out active transport. TonB also interacts with some colicins and is involved in the energy- dependent, irreversible steps of bacteriophages phi 80 and T1 infection. It could act to transduce energy from the cytoplasmic membrane to specific energy-requiring processes in the outer membrane, resulting in the release into the periplasm of ligands bound by these outer membrane proteins.
Biopolymer transport protein exbB (exbB, UniProt P0ABU7). Involved in protein transporter activity. Involved in the tonB-dependent energy-dependent transport of various receptor-bound substrates. Protects exbD from proteolytic degradation and functionally stabilizes tonB.
Biopolymer transport protein exbD (exbD, UniProt P0ABV2). Involved in transporter activity. Involved in the tonB-dependent energy-dependent transport of various receptor-bound substrates.

Transport
Cyanocobalamin: Extracellular Space => Periplasmic Space; transporter in Outer Membrane
Cobinamide: Extracellular Space => Periplasmic Space; transporter in Outer Membrane